# AmbE (ambE, PA2302)

Organism: Pseudomonas aeruginosa PAO1
Location: Cytoplasmic
General function: biosynthetic process, metabolic process
Specific function: hydrolase activity, acting on ester bonds, catalytic activity

## Gene Ontology
Function: hydrolase activity, acting on ester bonds; catalytic activity
Process: biosynthetic process; metabolic process